# 4-O-[(1-D-Ribitylphospho)n-(1-D-ribitylphospho)-(2R)-1-glycerophospho]-N-acetyl-beta-D-mannosaminyl-(1->4)-N-acetyl-alpha-D-glucosaminyl-diphospho-ditrans,octacis-undecaprenol
KEGG compound C21504

Properties
Formula: C79H136N2O29P4(C5H11O7P)n

Reactions
n CDP-ribitol + 4-O-[1-D-Ribitylphospho-(2R)-1-glycerophospho]-N-acetyl-beta-D-mannosaminyl-(1->4)-N-acetyl-alpha-D-glucosaminyl-diphospho-ditrans,octacis-undecaprenol <=> n CMP + 4-O-[(1-D-Ribitylphospho)n-(1-D-ribitylphospho)-(2R)-1-glycerophospho]-N-acetyl-beta-D-mannosaminyl-(1->4)-N-acetyl-alpha-D-glucosaminyl-diphospho-ditrans,octacis-undecaprenol (R11614, EC 2.7.8.47)
n UDP-glucose + 4-O-[(1-D-Ribitylphospho)n-(1-D-ribitylphospho)-(2R)-1-glycerophospho]-N-acetyl-beta-D-mannosaminyl-(1->4)-N-acetyl-alpha-D-glucosaminyl-diphospho-ditrans,octacis-undecaprenol <=> n UDP + 4-O-[(2-beta-D-Glucosyl-1-D-ribitylphospho)n-(1-D-ribitylphospho)-(2R)-1-glycerophospho]-N-acetyl-beta-D-mannosaminyl-(1->4)-N-acetyl-alpha-D-glucosaminyl-diphospho-ditrans,octacis-undecaprenol (R12036, EC 2.4.1.53)

Pathways
Teichoic acid biosynthesis (map00552)

Comment
Same as: G13169

Cross-references
PubChem: 333497487
